MYT1
Organism: Homo sapiens
Identifier: Q01538
Protein name: Myelin transcription factor 1

Regulation collected from pathway and interaction resources:
- CDK1 (Cyclin-dependent kinase 1) acts on MYT1 [HPRD, InnateDB, PhosphoPoint, SPIKE; PMID 9001210, 9268380, 10504341, 17145710]
- PLK1 (Serine/threonine-protein kinase PLK1) inhibits MYT1 [Cui2007, HPRD, KEGG, Kinexus, PhosphoPoint, PhosphoSite, REACH, Wang, iPTMnet; PMID 12738781, 26899266, 28415805]
- AKT1 (RAC-alpha serine/threonine-protein kinase) acts on MYT1 [Kinexus; PMID 11802161]
- MAP2K1 (Dual specificity mitogen-activated protein kinase kinase 1) inhibits MYT1 [SIGNOR; PMID 23241949]
- Signalling regulators without a cited paper, each activates (majority of sources) or inhibits MYT1: CAP1 [Cui2007, Wang]
- Signalling regulators without a cited paper, each inhibits MYT1: GNA11 [Cui2007, Wang]; MAPK1, MAPK3, PI4KA, RPS6KA1 [Wang]
- Signalling regulators without a cited paper, each activates MYT1: RPS6KA2 [Cui2007, Wang]
- AR (Androgen receptor) regulates transcription of MYT1 [HTRIdb; PMID 20610535]
- hsa-miR-27a targets the mRNA of MYT1 [miRTarBase; PMID 18006846]
- Phosphorylation at Ser426 by PLK1 [KEA, REACH; PMID 12738781, 26899266, 28415805]
- Phosphorylation at Ser429 by PLK1 [HPRD, KEA; PMID 12738781]
- Binding partners, no direction known: PIN1 [HINT, InnateDB, SPIKE, Wang; PMID 10504341, 9499405, 16713569]

Intercellular roles and location: intracellular